# NTS2 receptor
Class: G protein-coupled receptor
Family: Neurotensin receptors
Genes: human NTSR2; mouse Ntsr2; rat Ntsr2

Ligands:
1. Endogenous: neuromedin N [Nts|Nts] (agonist, full agonist; pIC50 8.3; rat; PMID 8647296)
2. Endogenous: neuromedin N [Nts|Nts] (agonist, full agonist; pIC50 8.6-8.8; mouse; PMID 9480852)
3. Endogenous: neurotensin [NTS|Nts|Nts|NTS] (agonist, full agonist; pKi 8.8; human; PMID 11723247)
4. Endogenous: neurotensin [NTS|Nts|Nts|NTS] (agonist, full agonist; pIC50 8.5-8.7; mouse; PMID 9480852)
5. Endogenous: neurotensin [NTS|Nts|Nts|NTS] (agonist, full agonist; pIC50 8.2; rat; PMID 10318778)
6. Endogenous: xenin [COPA|Copa|Copa] (agonist, full agonist; pIC50 8.7-8.8; mouse; PMID 9480852)
7. Approved drug: levocabastine (agonist, full agonist, selective; pKi 6.8; human; PMID 11723247, 8795617)
8. Approved drug: levocabastine (agonist, full agonist; pIC50 8.4-8.7; mouse; PMID 9480852)
9. Approved drug: levocabastine (agonist, partial agonist; pIC50 8.0; rat; PMID 8647296)
10. JMV2004 (agonist, full agonist; pKi 7.2; human; PMID 11723247)
11. JMV431 (agonist, full agonist; pKd 7.0; human; PMID 11723247)
12. JMV457 (agonist, full agonist; pKi 6.8; human; PMID 11723247)
13. JMV458 (agonist, full agonist; pKi 8.7; human; PMID 11723247)
14. Thr10contulakin-G (agonist, full agonist; pIC50 6.8; rat; PMID 10318778)
15. Trp11-neurotensin (agonist, full agonist; pIC50 8.8-9.0; mouse; PMID 9480852)
16. [125I]neurotensin (human, mouse, rat) (agonist, full agonist; pKd 8.6; mouse; PMID 8795617, 9480852)
17. [125I]neurotensin (human, mouse, rat) (agonist, full agonist; pIC50 9.1; rat; PMID 8647296)
18. [D-Trp11]neurotensin (agonist, full agonist; pIC50 7.5-7.6; mouse; PMID 9480852)
19. contulakin-G (agonist, full agonist; pIC50 6.1; rat; PMID 10318778)
20. meclinertant (agonist, full agonist; pKi 6.4; human; PMID 11723247)
21. meclinertant (agonist, full agonist; pIC50 7.1; mouse; PMID 9480852)

Rank order of potency: neurotensin = neuromedin N (Bovine)
Rank order of potency: neurotensin = neuromedin N (Human)
Rank order of potency: neurotensin = neuromedin N (Mouse)
Rank order of potency: neurotensin = neuromedin N (Rat)